Possible Homo sapiens genes, matched automatically to the figure's text: AKT1, AKT3, AKT2, IL6, CXCL8, CD8B, CD8A

Caption: Circulating IL-6 and IL-8 induces the secretion of arginase I from CD45+CD33lowCD11bdim myeloid cells via the PI3K-AKT signaling pathway
Paper: CD45+CD33lowCD11bdim myeloid-derived suppressor cells suppress CD8+ T cell activity via the IL-6/IL-8-arginase I axis in human gastric cancer. Fang-yuan Mao, et al. Cell Death Dis. 2018 Jul;9(7):763. PMC6037756, F7
Pathway figure: CD45+CD33lowCD11bdim myeloid-derived suppressor cells suppress CD8+ T cell activity via the IL-6/IL-8-arginase I axis in human gastric cancer
